Organism: Homo sapiens
Specific function: Plays a role in the regulation of lipogenesis in liver. Up-regulates ACACA enzyme activity. Required for efficient lipid biosynthesis, including triacylglycerol, diacylglycerol and phospholipid. Involved in stabilization of microtubules (By similarity).
Domains: Spot_14 (PF07084)

Associated metabolites:
Diacylglycerol

Gene Ontology:
Biological process: regulation of lipid biosynthetic process; protein polymerization; positive regulation of ligase activity; positive regulation of fatty acid biosynthetic process; negative regulation of microtubule depolymerization; carnitine shuttle; lipid metabolic process
Cellular component: cytosol; nucleus; microtubule; microtubule cytoskeleton
Molecular function: identical protein binding; protein C-terminus binding

References:
PMID 14702039, PMID 15489334, PMID 19413330, PMID 23186163, PMID 15070402

Protein: Mid1-interacting protein 1 (gene MID1IP1, UniProt Q9NPA3, HMDBP12100); also called Gastrulation-specific G12-like protein, Mid1-interacting G12-like protein, Protein STRAIT11499, Spot 14-related protein, S14R, Spot 14-R